EC 2.6.1.62: adenosylmethionine-8-amino-7-oxononanoate transaminase (BRENDA) (part 1 of 2)
Reaction: S-adenosyl-L-methionine + 8-Amino-7-oxononanoate = S-adenosyl-4-methylthio-2-oxobutanoate + 7,8-diaminononanoate
Class: Transferases > Transferring nitrogenous groups > Transaminases
Synonyms: 7,8-diaminononanoate transaminase, 7,8-diaminopelargonate synthase, 7,8-diaminopelargonic acid aminotransferase, 7,8-diaminopelargonic acid synthase, 7,8-diaminoperlargonic acid aminotransferase, 7-keto-8-aminopelargonic acid aminotransferase, 7-keto-8-aminopelargonic acid-7,8-diaminopelargonic acid aminotransferase, Bio3-Bio1, bioA, DAPA amino transferase, DAPA aminotransferase, DAPA AT, DAPA synthase, DAPA transaminase, diaminopelargonate synthase, diaminoperlargonic acid aminotransferase, More, S-adenosyl-L-methionine:8-amino-7-oxononanoate aminotransferase, synthase, diaminopelargonate
BRENDA pathways: biotin biosynthesis
KEGG pathways: Biotin metabolism
MetaCyc pathways: biotin biosynthesis from 8-amino-7-oxononanoate I

Protein in Escherichia coli: regulatory mutant; derepressed for the enzymes of biotin operon [Stoner 1975a]; AKV 0015 [Izumi 1975]; studied in [Izumi 1973, Stoner 1975b, Eliot 2002, Käck 1998, Käck 1999, Eliot 2003, Mann 2005, Breen 2003]; regulatory mutant [Eisenberg 1979]; bioA (P12995) [Sandmark 2004]
Reaction and mechanism in Escherichia coli: S-adenosyl-L-methionine + 8-amino-7-oxononanoate = S-adenosyl-4-(methylsulfanyl)-2-oxobutanoate + 7,8-diaminononanoate (ping-pong mechanism) [Stoner 1975b]; S-adenosyl-L-methionine + 8-amino-7-oxononanoate = S-adenosyl-4-(methylsulfanyl)-2-oxobutanoate + 7,8-diaminononanoate (reaction mechanism analysis, via a enzyme-pyridoxamine phosphate, a S-adenosyl-L-methionine quinonoid intermediate, the substrate structure is a major determinant of the thermodynamic and/or kinetic accessibility of the quinonoid and ketimine intermediates) [Eliot 2003]; S-adenosyl-L-methionine + 8-amino-7-oxononanoate = S-adenosyl-4-(methylsulfanyl)-2-oxobutanoate + 7,8-diaminononanoate (structural basis for reaction mechanism) [Mann 2005]; S-adenosyl-L-methionine + 8-amino-7-oxononanoate = S-adenosyl-4-(methylsulfanyl)-2-oxobutanoate + 7,8-diaminononanoate (reaction mechanism, substrate binding structure, detailed reversible aminotransferase half-reaction, overview, residues Tyr17, Asp147, and conserved Tyr144 and Arg253 are important for catalysis) [Sandmark 2004]; S-adenosyl-L-methionine + 8-amino-7-oxononanoate = S-adenosyl-4-(methylsulfanyl)-2-oxobutanoate + 7,8-diaminononanoate (ping pong kinetics, reaction mechanism, via a enzyme-pyridoxamine phosphate, a quinonoid intermediate) [Breen 2003]
Natural substrates and products in Escherichia coli: S-adenosyl-L-methionine + 8-amino-7-oxononanoate -> S-adenosyl-4-methylthio-2-oxobutanoate + 7,8-diaminononanoate (biotin synthesis) [Izumi 1975, Izumi 1973, Eliot 2002]; S-adenosyl-L-methionine + 8-amino-7-oxononanoate -> S-adenosyl-4-methylthio-2-oxobutanoate + (7S,8R)-diaminononanoate (second of 4 steps in the biosynthesis of vitamin H, i.e. biotin) [Eliot 2003]; S-adenosyl-L-methionine + 8-amino-7-oxononanoate -> S-adenosyl-4-methylthio-2-oxobutanoate + (7S,8R)-diaminononanoate (involved in the biosynthesis of biotin) [Mann 2005]; S-adenosyl-L-methionine + 8-amino-7-oxononanoate <=> S-adenosyl-4-methylthio-2-oxobutanoate + (7S,8R)-diaminononanoate (second of 4 steps in the biosynthesis of vitamin H, i.e. biotin) [Sandmark 2004]; S-adenosyl-L-methionine + 8-amino-7-oxononanoate <=> S-adenosyl-4-methylthio-2-oxobutanoate + (7S,8R)-diaminononanoate (enzyme is obligate catalyzing the second step in the biosynthesis of vitamin H, i.e. biotin) [Breen 2003]
Substrates and products in Escherichia coli: S-adenosyl-L-methionine + 7,8-diketopelargonic acid -> S-adenosyl-4-methylthio-2-oxobutanoate + 7,8-diaminononanoate [Stoner 1975a, Eisenberg 1979]; S-adenosyl-L-methionine + 7-amino-8-oxononanoate -> S-adenosyl-4-methylthio-2-oxobutanoate + 7,8-diaminononanoate (product: S-adenosyl-4-methylthio-2-oxobutanoate may be decomposed nonenzymatically to form 5'-methylthioadenosine and 2-oxo-3-butenoic acid) [Stoner 1975a, Eisenberg 1979]; S-adenosyl-L-methionine + 7-amino-8-oxononanoate -> S-adenosyl-4-methylthio-2-oxobutanoate + 7,8-diaminononanoate (product: synonym: 7,8-diaminopelargonic acid) [Stoner 1975a]; S-adenosyl-L-methionine + 8-amino-7-oxononanoate -> S-adenosyl-4-methylthio-2-oxobutanoate + 7,8-diaminononanoate (no substrates: S-adenosyl-L-ethionine, S-adenosyl-L-homocysteine, S-adenosyl-L-(2-4-methylthio)butyric acid, S-methyl-L-methionine, adenosine, methionine; product: S-adenosyl-4-methylthio-2-oxobutanoate may be decomposed nonenzymatically to form 5'-methylthioadenosine and 2-oxo-3-butenoic acid) [Stoner 1975a]; S-adenosyl-L-methionine + 8-amino-7-oxononanoate -> S-adenosyl-4-methylthio-2-oxobutanoate + 7,8-diaminononanoate (no substrates: S-adenosyl-L-ethionine, S-adenosyl-L-homocysteine, S-adenosyl-L-(2-4-methylthio)butyric acid, S-methyl-L-methionine, adenosine, methionine; product: synonym: 7,8-diaminopelargonic acid) [Stoner 1975a]; S-adenosyl-L-methionine + 8-amino-7-oxononanoate -> S-adenosyl-4-methylthio-2-oxobutanoate + 7,8-diaminononanoate (synonym: 7-keto-8-aminopelargonic acid, KAPA; product: S-adenosyl-4-methylthio-2-oxobutanoate may be decomposed nonenzymatically to form 5'-methylthioadenosine and 2-oxo-3-butenoic acid) [Stoner 1975a, Eisenberg 1979]; S-adenosyl-L-methionine + 8-amino-7-oxononanoate -> S-adenosyl-4-methylthio-2-oxobutanoate + 7,8-diaminononanoate (synonym: 7-keto-8-aminopelargonic acid, KAPA; product: synonym: 7,8-diaminopelargonic acid) [Stoner 1975a]; S-adenosyl-L-methionine + 7-amino-8-oxononanoate -> S-adenosyl-4-methylthio-2-oxobutanoate + 7,8-diaminononanoate (1% of the activity of 8-amino-7-oxononanoate) [Izumi 1975, Stoner 1975b]; S-adenosyl-L-methionine + 8-amino-7-oxononanoate -> S-adenosyl-4-methylthio-2-oxobutanoate + 7,8-diaminononanoate (synonym: 7-keto-8-aminopelargonic acid, KAPA) [Izumi 1975, Izumi 1973, Stoner 1975b]; S-adenosyl-L-methionine + 8-amino-7-oxononanoate -> S-adenosyl-4-methylthio-2-oxobutanoate + 7,8-diaminononanoate (transfer of alpha-amino group from S-adenosyl-L-methionine to KAPA) [Eliot 2002]
Substrates and products in Escherichia coli: (S,S)-S-adenosyl-L-methionine + 8-amino-7-oxononanoate -> S-adenosyl-4-methylthio-2-oxobutanoate + (7S,8R)-diaminononanoate (first half-reaction is reversible, the second one is irreversible, enzyme does not react with the (R,S)-diastereomer of S-adenosyl-L-methionine; product: i.e. 7,8-diaminopelargonic acid) [Eliot 2003]; S-adenosyl-L-methionine + 8-amino-7-oxononanoate -> S-adenosyl-4-methylthio-2-oxobutanoate + (7S,8R)-diaminononanoate (first half-reaction is reversible, the second one is irreversible) [Mann 2005]; S-adenosyl-(5')-3-methylthiopropylamine + 8-amino-7-oxononanoate <=> ? + (7S,8R)-diaminononanoate (decarboxylated S-adenosyl-L-methionine is as reactive as S-adenosyl-L-methionine) [Sandmark 2004]; S-adenosyl-L-methionine + 8-amino-7-oxononanoate <=> S-adenosyl-4-methylthio-2-oxobutanoate + (7S,8R)-diaminononanoate (the aminotransferase half-reaction is reversible, substrate binding structure) [Sandmark 2004]; S-adenosyl-L-methionine + 8-amino-7-oxononanoate <=> S-adenosyl-4-methylthio-2-oxobutanoate + (7S,8R)-diaminononanoate (stereospecific amination) [Breen 2003]
Cofactors in Escherichia coli: pyridoxal 5'-phosphate (cofactor) [Stoner 1975a, Izumi 1975, Stoner 1975b]; pyridoxamine 5'-phosphate (active as cofactor) [Izumi 1975, Stoner 1975b]; pyridoxal 5'-phosphate (Km: 0.032 mM) [Stoner 1975b]; pyridoxamine 5'-phosphate (Km: 0.021 mM) [Stoner 1975b]; pyridoxal 5'-phosphate [Käck 1999]; pyridoxal 5'-phosphate (dependent on) [Eliot 2003, Mann 2005, Breen 2003]; pyridoxal 5'-phosphate (i.e. vitamin B6, dependent on) [Sandmark 2004]
Inhibitors (-) in Escherichia coli: 7-Keto-8-aminopelargonic acid [Izumi 1975, Eliot 2002]; 7-amino-8-oxononanoate (2 mM) [Stoner 1975b]; 7-Keto-8-aminopelargonic acid (competitive with adenosyl-L-methionine) [Stoner 1975b, Eisenberg 1979]; adenine (8 mM) [Stoner 1975b]; adenosine (5 mM) [Stoner 1975b]; S-Adenosyl-L-(2-hydroxy-4-methylthio)butyric acid (2.5 mM) [Stoner 1975b]; S-adenosyl-L-ethionine (2 mM) [Stoner 1975b]; S-adenosyl-L-homocysteine (5 mM) [Stoner 1975b]; S-Inosyl-L-(2-hydroxy-4-methylthio)butyric acid (2 mM) [Stoner 1975b]; 7-amino-8-oxononanoate [Eisenberg 1979]; adenosine [Eisenberg 1979]; S-Adenosyl-L-(2-hydroxy-4-methylthio)butyric acid [Eisenberg 1979]; S-adenosyl-L-ethionine [Eisenberg 1979]; no inhibition by the (R,S)-diastereomer of S-adenosyl-L-methionine [Eliot 2003]; 8-Amino-7-oxononanoate [Mann 2005]; cis-amiclenomycin (and analogues, overview, irreversible inactivation, kinact. 0.4 min-1, little or no inhibition by the trans-compound, overview) [Mann 2005]; amiclenomycin [Breen 2003]
Ki in Escherichia coli: 0.025 mM for 7-Keto-8-aminopelargonic acid (pH 8.5, 37°C) [Stoner 1975b, Eisenberg 1979]; 2 mM for 7-Keto-8-aminopelargonic acid (value above 2, pH 9, 25°C, R391A mutant) [Eliot 2002]; inactivation kinetics [Mann 2005]; 0.002 mM for amiclenomycin (native enzyme) [Mann 2005]; 0.025 mM for 8-Amino-7-oxononanoate (native enzyme) [Mann 2005]
KM in Escherichia coli: 0.0012 mM for 8-Amino-7-oxononanoate (pH 8.5, 37°C) [Stoner 1975b, Eisenberg 1979]; 0.021 mM for pyridoxamine 5'-phosphate (pH 8.5, 37°C) [Stoner 1975b, Eisenberg 1979]; 0.032 mM for pyridoxal 5'-phosphate (pH 8.5, 37°C) [Stoner 1975b, Eisenberg 1979]; 0.2 mM for S-adenosyl-L-methionine (pH 8.5, 37°C) [Stoner 1975b]; 0.0002 mM for S-adenosyl-L-methionine (pH 8.5, 37°C) [Eisenberg 1979]; 0.001 mM for 7-amino-8-oxononanoate (pH 8.5, 37°C) [Eisenberg 1979]; 0.002 mM for 8-Amino-7-oxononanoate (pH 9, 25°C, wild-type enzyme) [Eliot 2002]; 0.15 mM for S-adenosyl-L-methionine (pH 9, 25°C) [Eliot 2002]; 0.23 mM for 8-Amino-7-oxononanoate (pH 9, 25°C, R391A murant) [Eliot 2002]; kinetics, first-order rate constant for the first half-reaction at saturation, the transamination reaction passes slowly due to either ketimine formation or its hydrolysis being hindered [Eliot 2003]; kinetics [Mann 2005]; 0.0012 mM for 8-Amino-7-oxononanoate (native enzyme) [Mann 2005]; 0.2 mM for S-adenosyl-L-methionine (native enzyme) [Mann 2005]; single turnover reactions, stopped-flow, wild-type and mutant enzymes [Sandmark 2004]; 0.0006 mM for 8-Amino-7-oxononanoate (pH 9.0, recombinant mutant R253M) [Sandmark 2004]; 0.0008 mM for 8-Amino-7-oxononanoate (pH 9.0, recombinant mutant R253K) [Sandmark 2004]; 0.001 mM for 8-Amino-7-oxononanoate (pH 9.0, recombinant wild-type enzyme) [Sandmark 2004]; 0.0014 mM for 8-Amino-7-oxononanoate (pH 9.0, recombinant mutant R253Q) [Sandmark 2004]; 0.0022 mM for 8-Amino-7-oxononanoate (pH 9.0, recombinant mutant R253A) [Sandmark 2004]; 0.01 mM for S-adenosyl-L-methionine (pH 9.0, recombinant mutant R253K) [Sandmark 2004]; 0.011 mM for S-adenosyl-L-methionine (pH 9.0, recombinant mutant R253Q) [Sandmark 2004]; 0.02 mM for 8-Amino-7-oxononanoate (pH 9.0, recombinant mutant Y17F) [Sandmark 2004]; 0.063 mM for S-adenosyl-L-methionine (pH 9.0, recombinant mutant Y17F) [Sandmark 2004]; 0.1 mM for S-adenosyl-(5')-3-methylthiopropylamine (pH 9.0, recombinant mutant R253K) [Sandmark 2004]; 0.15 mM for 8-Amino-7-oxononanoate (pH 9.0, recombinant mutant Y144F) [Sandmark 2004]; 0.3 mM for S-adenosyl-L-methionine (pH 9.0, recombinant wild-type enzyme) [Sandmark 2004]; 0.75 mM for S-adenosyl-(5')-3-methylthiopropylamine (pH 9.0, recombinant wild-type enzyme) [Sandmark 2004]; 1 mM for S-adenosyl-L-methionine (pH 9.0, recombinant mutant R253A) [Sandmark 2004]; 3 mM for S-adenosyl-L-methionine (pH 9.0, recombinant mutant Y144F) [Sandmark 2004]; kinetic analysis [Breen 2003]
kcat in Escherichia coli: 0.283 s-1 for 8-Amino-7-oxononanoate (pH 8.5, 37°C) [Stoner 1975b, Eisenberg 1979]; 0.0021 s-1 for 8-Amino-7-oxononanoate (pH 9, 25°C, R391A mutant) [Eliot 2002]; 0.013 s-1 for 8-Amino-7-oxononanoate (pH 9, 25°C, wild-type enzyme) [Eliot 2002]; 0.02 s-1 for S-adenosyl-L-methionine [Eliot 2003]; 0.8 s-1 for 8-Amino-7-oxononanoate [Eliot 2003]; 0.08 s-1 for S-adenosyl-L-methionine (recombinant enzyme) [Mann 2005]; 0.13 s-1 for S-adenosyl-L-methionine (native enzyme) [Mann 2005]; single turnover reactions [Sandmark 2004]; 0.001 s-1 for S-adenosyl-L-methionine (pH 9.0, recombinant mutant R253A) [Sandmark 2004]; 0.0035 s-1 for S-adenosyl-L-methionine (pH 9.0, recombinant mutant Y17F) [Sandmark 2004]; 0.009 s-1 for S-adenosyl-L-methionine (pH 9.0, recombinant mutant R253K) [Sandmark 2004]; 0.01 s-1 for S-adenosyl-L-methionine (pH 9.0, recombinant mutant R253M) [Sandmark 2004]; 0.012 s-1 for 8-Amino-7-oxononanoate (pH 9.0, recombinant mutant Y17F) [Sandmark 2004]; 0.016 s-1 for S-adenosyl-L-methionine (pH 9.0, recombinant wild-type enzyme) [Sandmark 2004]; 0.016 s-1 for S-adenosyl-(5')-3-methylthiopropylamine (pH 9.0, recombinant wild-type enzyme and mutant R253K) [Sandmark 2004]; 0.04 s-1 for 8-Amino-7-oxononanoate (pH 9.0, recombinant mutant Y144F) [Sandmark 2004]; 0.06 s-1 for S-adenosyl-L-methionine (pH 9.0, recombinant mutant Y144F) [Sandmark 2004]; 0.074 s-1 for S-adenosyl-L-methionine (pH 9.0, recombinant mutant R253Q) [Sandmark 2004]; 0.67 s-1 for 8-Amino-7-oxononanoate (pH 9.0, recombinant mutant R253M) [Sandmark 2004]; 0.79 s-1 for 8-Amino-7-oxononanoate (pH 9.0, recombinant wild-type enzyme) [Sandmark 2004]; 1.3 s-1 for 8-Amino-7-oxononanoate (pH 9.0, recombinant mutant R253A) [Sandmark 2004]; 1.3 s-1 for 8-Amino-7-oxononanoate (pH 9.0, recombinant mutant R253K) [Sandmark 2004]; 1.7 s-1 for 8-Amino-7-oxononanoate (pH 9.0, recombinant mutant R253Q) [Sandmark 2004]
Specific activity in Escherichia coli: 98 µmol/min/mg [Stoner 1975a, Eisenberg 1979]
Variants in Escherichia coli: R391A (increased Km for 7,8-diaminopelargonic acid, no significantly altered crystal structure) [Eliot 2002]; D147N (site-directed mutagenesis, mutation of an active site residue, inactive mutant) [Sandmark 2004]; R253A (site-directed mutagenesis, altered kinetics, highly increased Km for S-adenosyl-L-methionine compared to the wild-type enzyme) [Sandmark 2004]; R253K (site-directed mutagenesis, altered kinetics compared to the wild-type enzyme) [Sandmark 2004]; R253M (site-directed mutagenesis, altered kinetics compared to the wild-type enzyme) [Sandmark 2004]; R253Q (site-directed mutagenesis, altered kinetics compared to the wild-type enzyme) [Sandmark 2004]; Y144F (site-directed mutagenesis, mutation of an active site residue, highly increased Km for S-adenosyl-L-methionine, highly reduced activity compared to the wild-type enzyme) [Sandmark 2004]; Y17F (site-directed mutagenesis, mutation of an active site residue, highly reduced activity compared to the wild-type enzyme) [Sandmark 2004]
Subunits in Escherichia coli: dimer (2 * 47000, SDS-PAGE) [Stoner 1975a, Eisenberg 1979]; dimer (homodimer, crystallographic data) [Käck 1999]
Molecular weight in Escherichia coli: 47000 Da (2 * 47000, SDS-PAGE) [Stoner 1975a, Eisenberg 1979]; 94000 Da (gel filtration, sucrose density gradient sedimentation) [Stoner 1975a, Eisenberg 1979]
pH optimum in Escherichia coli: 8.5 [Izumi 1975, Stoner 1975b]; 9 (assay at) [Sandmark 2004]; 7.5 (assay at) [Breen 2003]
Temperature optimum in Escherichia coli: 37 °C [Izumi 1975, Stoner 1975b]
Storage in Escherichia coli: -20°C, 20% glycerol, stable for 1 year [Eisenberg 1979]
Crystal structure in Escherichia coli: hanging drop vapor diffusion method [Käck 1998]; complex of holoenzyme and 7-keto-8-aminopelargonic acid [Käck 1999]; purified recombinant mutant enzymes Y17F, Y144F, D147N, R253A, and R253K, hanging drop method, 20°C, 10 mg/ml protein in solution mixed with equal volume of well solution containing 26-28% PEG 4000, 9-12% methylpentanediol, 100 mM HEPES, pH 7.5, microseeding, 2 days, X-ray diffraction structure determination and analysis at 1.7-2.4 A resolution, modeling [Sandmark 2004]
Cloning in Escherichia coli: wild-type and R391A mutant [Eliot 2002]; overexpression of wild-type and mutant enzymes [Sandmark 2004]; cloning from strain JM101, overexpression in strain BL21(DE3) [Breen 2003]
Purification in Escherichia coli: 1000fold [Stoner 1975a]; recombinant enzyme from strain BL21(DE3) [Breen 2003]
Names used in Escherichia coli: 7,8-diaminopelargonic acid synthase [Eliot 2003, Sandmark 2004]; DAPA synthase [Eliot 2003, Sandmark 2004, Breen 2003]; the enzyme is a member of fold type I PLP enzyme group, aminotransferase subclass II [Eliot 2003]; 7,8-diaminopelargonic acid aminotransferase [Mann 2005]; DAPA AT [Mann 2005]; 7,8-diaminopelargonate synthase [Breen 2003]

Protein in Mycobacterium tuberculosis: studied in [Mann 2005]; bioA (P9WQ81) [Mann 2006, Mann 2009, Mann 2013, Shi 2012, Dai 2014, Dai 2015]; bioA (P9WQ80) [Dey 2010]; moeY (A5U255), bioA (P9WQ81) [Billones 2017]
Reaction and mechanism in Mycobacterium tuberculosis: S-adenosyl-L-methionine + 8-amino-7-oxononanoate = S-adenosyl-4-(methylsulfanyl)-2-oxobutanoate + 7,8-diaminononanoate (enzyme shows a Ping Pong Bi Bi kinetic mechanism with strong substrate inhibition) [Mann 2006]
Natural substrates and products in Mycobacterium tuberculosis: S-adenosyl-L-methionine + 8-amino-7-oxononanoate -> S-adenosyl-4-methylthio-2-oxobutanoate + (7S,8R)-diaminononanoate (involved in the biosynthesis of biotin) [Mann 2005]; pimeloyl-[acyl-carrier protein] + L-alanine -> 8-amino-7-oxononanoate + CO2 + holo-[acyl-carrier protein] [Billones 2017]; S-adenosyl-L-methionine + 8-amino-7-oxononanoate -> S-adenosyl-4-(methylsulfanyl)-2-oxobutanoate + 7,8-diaminononanoate [Billones 2017]
Substrates and products in Mycobacterium tuberculosis: S-adenosyl-L-methionine + 8-amino-7-oxononanoate -> S-adenosyl-4-methylthio-2-oxobutanoate + (7S,8R)-diaminononanoate [Mann 2005]; S-adenosyl-L-methionine + 8-amino-7-oxononanoate -> S-adenosyl-4-methylthio-2-oxobutanoate + 7,8-diaminononanoate [Mann 2006, Dey 2010, Mann 2013]; S-adenosyl-L-methionine + 8-amino-7-oxononanoate -> S-adenosyl-4-methylthio-2-oxobutanoate + 7,8-diaminononanoate (ping pong bi bi kinetic mechanism with strong substrate inhibition) [Mann 2006]; S-adenosyl-L-methionine + (S)-8-amino-7-oxononanoate -> S-adenosyl-4-methylthio-2-oxobutanoate + 7,8-diaminononanoate (enzyme only uses (S)-8-amino-7-oxononanoate as substrate) [Mann 2009]; S-adenosyl-L-methionine + (S)-8-amino-7-oxononanoic acid -> S-adenosyl-4-methylthio-2-oxobutanoate + (7S,8R)-diaminononanoate [Mann 2009]; S-adenosyl-L-methionine + sinefungin -> S-adenosyl-4-methylthio-2-oxobutanoate + ? [Dey 2010]
Cofactors in Mycobacterium tuberculosis: pyridoxal 5'-phosphate (dependent on) [Mann 2005]; pyridoxal 5'-phosphate [Mann 2006, Mann 2009, Billones 2017]; pyridoxamine 5'-phosphate [Mann 2009]; S-adenosyl-L-methionine [Dey 2010]; pyridoxal 5'-phosphate (PLP, invariant residue Lys283 is covalently linked to the PLP cofactor) [Billones 2017]
Inhibitors (-) in Mycobacterium tuberculosis: amiclenomycin (and analogues) [Mann 2005]; 3-(cis-4-aminocyclohexa-2,5-dien-1-yl)propan-1-ol (suicide substrate, compound at 0.1 mg/l completely inhibits the growth of an Escherichia coli C268bioA mutant strain transformed with a plasmid expressing the Myobaterium tuberculosis bioA gene, coding for diaminopelargonic acid aminotransferase; suicide substrate, irreversible inhibition) [Mann 2006]; 8-Amino-7-oxononanoate (substrate inhibition) [Mann 2006]; amiclenomycin (suicide substrate; suicide substrate, irreversible inhibition) [Mann 2006]; (R)-8-amino-7-oxononanoate (binds both to the pyridoxal 5'-phosphate form and to the pyridoxamine 5'-phosphate form by forming specific hydrogen bonds with residue T309 and the phosphate group of the cofactor) [Mann 2009]; (R)-8-amino-7-oxononanoic acid (potent inhibitor) [Mann 2009]; 8-amino-7-oxooctanoate (potent inhibitor) [Mann 2009]; 8-amino-7-oxooctanoic acid (achiral analog of 8-amino-7-oxononanoate) [Mann 2009]; 8-amino-7-oxooctanoic acid [Mann 2013]; 8-amino-7-oxopelargonic acid [Mann 2013]; 3-(4-aminocyclopent-2-en-1-yl)propan-1-ol [Shi 2012]; 1-(1,3-benzothiazol-2-yl)methanamine [Dai 2014]; 2-hydrazinyl-1,3-benzothiazole (reversible covalent inhibitor) [Dai 2014]; 4-(1H-imidazol-1-yl)benzamide (inhibitor identified by fragment library biophysical screening, induces Trp64 and Trp65 changes to widen the binding site, but also perturbs Tyr25. Binding induces a shift in melting temperature of +4.1 degrees) [Dai 2015]; 5-(pyridin-2-yl)thiophene-2-carboxamide (inhibitor identified by fragment library biophysical screening, induces a strong remodeling of the active site. Compound can inhibit the growth of virulent strains in biotin-deprived media. Binding induces a shift in melting temperature of +6.3 degrees) [Dai 2015]; N-methyl-1-[4-(1H-pyrazol-1-ylmethyl)phenyl]methanamine (inhibitor identified by fragment library biophysical screening, binding is purely enthalpie-driven. Binding induces a shift in melting temperature of +5.3 degrees) [Dai 2015]; (Z)-N-(2-isopropoxyphenyl)-2-oxo-2-((3-(trifluoromethyl)cyclohexyl)amino)acetimidic acid (83% inhibition at 0.01 mg/ml; 83% inhibition at 0.01 mg/ml) [Billones 2017]; 1-[4-[2-(2,5-dimethylbenzene-1-sulfonyl)ethyl]piperazin-1-yl]-4-methylpentan-1-one [Billones 2017]; 2-(2-acetyl-5-methoxyphenoxy)-N-(1-phenylethyl)propanamide [Billones 2017]; 2-([2-[(5-ethyl-4-propyl-1,3-thiazol-2-yl)amino]-2-oxoethyl]sulfanyl)-N-(5-methyl-1,2-oxazol-3-yl)propanamide [Billones 2017]
Inhibitors (-) in Mycobacterium tuberculosis: 2-oxo-6-phenyl-N-[2-[(prop-2-en-1-yl)carbamoyl]phenyl]-1,2-dihydropyridine-3-carboxamide [Billones 2017]; 3-[3-(2,3-dimethylcyclohexyl)-2-oxopropanamido]-N,2-dimethylbenzamide [Billones 2017]; 4-(bicyclo[2.2.1]heptan-2-yl)-N-(2-methoxy-5-nitrophenyl)-2-oxopentanamide [Billones 2017]; 4-fluoro-N-(2H-indazol-6-yl)-3-(pyrrolidine-1-sulfonyl)benzamide [Billones 2017]; amiclenomycin [Billones 2017]; isopropyl 3-(2-(cyclopentanecarboxamido)propanamido)-3-(4-tolyl)propanoate (about 25% inhibition at 0.01 mg/ml) [Billones 2017]; isopropyl 3-(2-(cyclopentanecarboxamido)propanamido)-3-(p-tolyl)propanoate [Billones 2017]; generation of a structure-based pharmacophore model using the three-dimensional crystal structure of DAPA synthase (BioA) (PDB ID: 3TFU), structure optimaztion and computational screening, virtual screening of compound libraries, docking study and enzyme-inhibitor-interaction analysis, overview; not inhibited by rifampicin [Billones 2017]; N-(1-isobutyl-1H-pyrazol-5-yl)-5-((2-methoxyphenoxy)methyl)furan-2-carboxamide (about 10% inhibition at 0.01 mg/ml) [Billones 2017]; N-(2-[[2-(2,6-dichlorophenyl)ethyl]amino]-2-oxoethyl)-2-methylbenzamide [Billones 2017]; N-(tert-butylcarbamoyl)-N2-[2-(3,5-dimethylpiperidine-1-carbonyl)phenyl]glycinamide [Billones 2017]; N-ethyl-N-[(3-methylphenyl)methyl]-N'-[2-(morpholin-4-yl)-2-(oxolan-3-yl)ethyl]urea [Billones 2017]; N-[(1-methyl-1H-imidazol-2-yl)(phenyl)methyl]-2-(propane-1-sulfonyl)acetamide [Billones 2017]; N-[1-(butan-2-yl)-1H-pyrazol-5-yl]-5-(diethylsulfamoyl)-2-fluorobenzamide [Billones 2017]; N-[4-[(2,6-dimethylmorpholin-4-yl)methyl]-1,3-thiazol-2-yl]-2-(2,4-dimethyl-6-oxo-1,6-dihydropyrimidin-5-yl)acetamide [Billones 2017]; N1-(2,3-dimethylcyclohexyl)-N2-(2-methyl-5-(methylcarbamoyl)phenyl)oxalamide (about 75% inhibition at 0.01 mg/ml) [Billones 2017]
Ki in Mycobacterium tuberculosis: 0.012 mM for amiclenomycin [Mann 2006]; 0.012 mM for amiclenomycin (pH 8.6, 37°C) [Mann 2006]; 0.014 mM for 8-Amino-7-oxononanoate [Mann 2006]; 0.014 mM for 3-(cis-4-aminocyclohexa-2,5-dien-1-yl)propan-1-ol (pH 8.6, 37°C) [Mann 2006]; 0.02 mM for 3-(cis-4-aminocyclohexa-2,5-dien-1-yl)propan-1-ol [Mann 2006]; 0.02 mM for 3-(cis-4-aminocyclohexa-2,5-dien-1-yl)propan-1-ol (pH 8.6, 37°C) [Mann 2006]; 0.0009 mM for 8-amino-7-oxooctanoate (bound to the pyridoxamine 5'-phosphate form, 100 mM EPPS buffer, pH 8.6) [Mann 2009]; 0.0009 mM for 8-amino-7-oxooctanoic acid (binding to the the pyridoxamine 5'-phosphate form of enzyme, pH not specified in the publication, temperature not specified in the publication) [Mann 2009]; 0.0017 mM for (R)-8-amino-7-oxononanoic acid (bound to the pyridoxamine 5'-phosphate form, 100 mM EPPS buffer, pH 8.6) [Mann 2009]; 0.0017 mM for (R)-8-amino-7-oxononanoate (binding to the the pyridoxamine 5'-phosphate form of enzyme, pH not specified in the publication, temperature not specified in the publication) [Mann 2009]; 0.0042 mM for 8-amino-7-oxooctanoate (bound to the pyridoxal 5'-phosphate form, 100 mM EPPS buffer, pH 8.6) [Mann 2009]; 0.0042 mM for 8-amino-7-oxooctanoic acid (binding to the the pyridoxal 5'-phosphate form of enzyme, pH not specified in the publication, temperature not specified in the publication) [Mann 2009]; 0.0059 mM for (R)-8-amino-7-oxononanoic acid (bound to the pyridoxal 5'-phosphate enzyme form, 100 mM EPPS buffer, pH 8.6) [Mann 2009]; 0.0059 mM for (R)-8-amino-7-oxononanoate (binding to the the pyridoxal 5'-phosphate form of enzyme, pH not specified in the publication, temperature not specified in the publication) [Mann 2009]; 0.0015 mM for 8-amino-7-oxooctanoic acid (Kic value, pH 9.4, 25°C) [Mann 2013]; 0.015 mM for 8-amino-7-oxooctanoic acid (Kiu value, pH 9.4, 25°C) [Mann 2013]; 0.01 mM for 2-hydrazinyl-1,3-benzothiazole (pH 8.6, 25°C) [Dai 2014]
IC50 in Mycobacterium tuberculosis: 0.057 mM for 3-(4-aminocyclopent-2-en-1-yl)propan-1-ol (pH 8.6, 25°C) [Shi 2012]
KM in Mycobacterium tuberculosis: 0.0038 mM for 8-Amino-7-oxononanoate [Mann 2006]; 0.0038 mM for 8-Amino-7-oxononanoate (pH 8.6, 37°C) [Mann 2006]; 0.78 mM for S-adenosyl-L-methionine [Mann 2006]; 0.78 mM for S-adenosyl-L-methionine (pH 8.6, 37°C) [Mann 2006]; 0.45 mM for S-adenosyl-L-methionine (pH 7.5, temperature not specified in the publication) [Dey 2010]; 0.7 mM for sinefungin (pH 7.5, temperature not specified in the publication) [Dey 2010]
kcat in Mycobacterium tuberculosis: 0.017 s-1 for S-adenosyl-L-methionine (pH 8.6, 37°C) [Mann 2006]; 1 s-1 for 8-Amino-7-oxononanoate [Mann 2006]; 0.009 s-1 for sinefungin (pH 7.5, temperature not specified in the publication) [Dey 2010]; 0.012 s-1 for S-adenosyl-L-methionine (pH 7.5, temperature not specified in the publication) [Dey 2010]
kcat/KM in Mycobacterium tuberculosis: 0.013 mM-1 s-1 for sinefungin (pH 7.5, temperature not specified in the publication) [Dey 2010]; 0.03 mM-1 s-1 for S-adenosyl-L-methionine (pH 7.5, temperature not specified in the publication) [Dey 2010]
Function in Mycobacterium tuberculosis: metabolism (enzyme 7,8-diaminopelargonic acid aminotransferase (BioA) in Mycobacterium tuberculosis is primarily involved in the lipid biosynthesis pathway) [Billones 2017]
Subunits in Mycobacterium tuberculosis: tetramer (4 * 45000, SDS-PAGE) [Mann 2006]
Molecular weight in Mycobacterium tuberculosis: 45000 Da (4 * 45000, SDS-PAGE) [Mann 2006]; 189000 Da (gel filtration) [Mann 2006]
Thermal stability in Mycobacterium tuberculosis: 67 °C (melting temperature, in complex with inhibitor 2-hydrazinyl-1,3-benzothiazole) [Dai 2014]; 78 °C (melting temperature, in complex with inhibitor 1-(1,3-benzothiazol-2-yl)methanamine) [Dai 2014]
Crystal structure in Mycobacterium tuberculosis: to 2.2 A resolution, by molecular replacement, and superimposition of the structures bound either to the S-adenosyl-L-methionine analog sinefungin or to 7-oxo-8-aminopelargonic acid. Comparison to structure of the Bacillus subtilis enzyme, EC 2.5.1.105 [Dey 2010]; in complex with substrate 7-oxo-8-aminopelargonic acid and in complex with inhibitors 1-(1,3-benzothiazol-2-yl)methanamine and 2-hydrazinyl-1,3-benzothiazole. The side chains of Tyr25, Trp65, Arg400, and Tyr407 are shown to be quite flexible. Small molecule binding induces unexpected conformational remodeling in the substrate binding site [Dai 2014]; in complex with inhibitors 5-(pyridin-2-yl)thiophene-2-carboxamide, 4-(1H-imidazol-1-yl)benzamide, and N-methyl-1-[4-(1H-pyrazol-1-ylmethyl)phenyl]methanamine [Dai 2015]
Cloning in Mycobacterium tuberculosis: overexpression as mostly insoluble, N-terminally His6-tagged enzyme in Escherichia coli [Mann 2005]; overproduced in Escherichia coli [Mann 2006]
Purification in Mycobacterium tuberculosis: recombinant soluble N-terminally His6-tagged enzyme from Escherichia coli by nickel affinity chromatography [Mann 2005]
Application in Mycobacterium tuberculosis: pharmacology (enzyme is a potential drug target in tuberculosis treatment) [Mann 2005]; analysis (analytical method to measure the enantiomeric excess of substrate 8-amino-7-oxononanoic acid, based on the derivatization of its amine function, by orthophtalaldehyde and N-acetyl-L-cysteine, followed by high pressure liquid chromatography separation. Using this methodology and enantiopure samples of 8-amino-7-oxononanoic acid, it appears that racemization of 8-amino-7-oxononanoic acid occurs rapidly with half-lives from 1 to 8 h, not only in 4 M HCl but also in the usual pH range, from 7 to 9) [Mann 2009]; analysis (simple, cheap, and sensitive microplate fluorescence assay for 7,8-diaminopelargonic acid aminotransferase activity, allowing linear detection of 7,8-diaminopelargonic acid in the range of 20 nM to 50 microM. The method relies on the direct detection in the enzymatic reaction mixture of the vicinal diamine 7,8-diaminopelargonic acid derivatized with ortho-phthalaldehyde and 2-mercaptoethanol. The assay was validated with the known inhibitor desmethyl-KAPA, i.e. 8-amino-7-oxopelargonic acid, and adapted to microplate for high-throughput screening) [Mann 2013]; analysis (simple, cheap, and sensitive microplate fluorescence assay, allowing linear detection of 7,8-diaminopelargonic acid in the range of 20 nM to 50 microM. The principle of the method is the direct detection in the enzymatic reaction mixture of the vicinal diamine 7,8-diaminopelargonic acid derivatized with ortho-phthalaldehyde and 2-mercaptoethanol. The assay is validated with inhibitor 8-amino-7-oxopelargonic acid and adapted to microplate) [Mann 2013]; analysis (microplate fluorescence assay for 7,8-diaminopelargonic acid aminotransferase that is simple, cheap, and sensitive, allowing linear detection of 7,8-diaminopelargonic acid in the range of 20 nM to 50 microM. The principle of the method is the direct detection in the enzymatic reaction mixture of the vicinal diamine 7,8-diaminopelargonic acid derivatized with ortho-phthalaldehyde and 2-mercaptoethanol) [Mann 2013]
Names used in Mycobacterium tuberculosis: 7,8-diaminopelargonic acid aminotransferase [Mann 2005, Mann 2009, Mann 2013, Billones 2017]; DAPA AT [Mann 2005, Mann 2006, Mann 2009]; 7,8-diaminoperlargonic acid aminotransferase [Mann 2006]; diaminoperlargonic acid aminotransferase [Mann 2006]; S-adenosyl-L-methionine:8-amino-7-oxononanoate aminotransferase [Mann 2009]; bioA [Dai 2014, Dai 2015, Billones 2017]; 7,8-diaminopelargonic acid synthase [Billones 2017]; DAPA synthase [Billones 2017]

References:
[Stoner 1975a] Stoner, G.L.; Eisenberg, M.A. Purification and properties of 7,8-diaminopelargonic acid aminotransferase (1975), J. Biol. Chem., 250, 4029-4036.
[Izumi 1975] Izumi, Y.; Sato, K.; Tani, Y.; Ogata, K. Biosynthesis of biotin by microorganisms. XV. 7,8-Diaminopelargonic acid aminotransferase, an enzyme involved in biotin biosynthesis by microorganisms (1975), Agric. Biol. Chem., 39, 175-181.
[Izumi 1973] Izumi, Y.; Sato, K.; Tani, Y.; Ogata, K. 7,8-Diaminopelargonic acid aminotransferase, an enzyme involved in biotin biosynthesis by microorganisms (1973), Agric. Biol. Chem., 37, 2683-2684.
[Stoner 1975b] Stoner, G.L.; Eisenberg, M.A. Biosynthesis of 7,8-diaminopelargonic acid from 7-keto-8-aminopelargonic acid and S-adenosyl-L-methionine. The kinetics of the reaction (1975), J. Biol. Chem., 250, 4037-4043.
[Eisenberg 1979] Eisenberg, M.A.; Stoner, G.L. 7,8-Diaminopelargonic acid aminotransferase (1979), Methods Enzymol., 62, 342-347.
[Eliot 2002] Eliot, A.C.; Sandmark, J.; Schneider, G.; Kirsch, J.F. The dual-specific active site of 7,8-diaminopelargonic acid synthase and the effect of the R391A mutation (2002), Biochemistry, 41, 12582-12589.
[Käck 1998] Käck, H.; Gibson, K.J.; Gatenby, A.A.; Schneider, G.; Lindqvist, Y. Purification and preliminary x-ray crystallographic studies of recombinant 7,8-diaminopelargonic acid synthase from Escherichia coli (1998), Acta Crystallogr. Sect. D, 54, 1397-1398.
[Käck 1999] Käck, H.; Sandmark, J.; Gibson, K.; Schneider, G.; Lindqvist, Y. Crystal structure of diaminopelargonic acid synthase: evolutionary relationships between pyridoxal-5'-phosphate-dependent enzymes (1999), J. Mol. Biol., 291, 857-876.
[Eliot 2003] Eliot, A.C.; Kirsch, J.F. Avoiding the road less traveled: how the topology of enzyme-substrate complexes can dictate product selection (2003), Acc. Chem. Res., 36, 757-765.
[Mann 2005] Mann, S.; Marquet, A.; Ploux, O. Inhibition of 7,8-diaminopelargonic acid aminotransferase by amiclenomycin and analogues (2005), Biochem. Soc. Trans., 33, 802-805.
[Sandmark 2004] Sandmark, J.; Eliot, A.C.; Famm, K.; Schneider, G.; Kirsch, J.F. Conserved and nonconserved residues in the substrate binding site of 7,8-diaminopelargonic acid synthase from Escherichia coli are essential for catalysis (2004), Biochemistry, 43, 1213-1222.
[Breen 2003] Breen, R.S.; Campopiano, D.J.; Webster, S.; Brunton, M.; Watt, R.; Baxter, R.L. The mechanism of 7,8-diaminopelargonate synthase; the role of S-adenosylmethionine as the amino donor (2003), Org. Biomol. Chem., 1, 3498-3499.
[Mann 2006] Mann, S.; Ploux, O. 7,8-Diaminoperlargonic acid aminotransferase from Mycobacterium tuberculosis, a potential therapeutic target. Characterization and inhibition studies (2006), FEBS J., 273, 4778-4789.
[Mann 2009] Mann, S.; Colliandre, L.; Labesse, G.; Ploux, O. Inhibition of 7,8-diaminopelargonic acid aminotransferase from Mycobacterium tuberculosis by chiral and achiral anologs of its substrate: biological implications (2009), Biochimie, 91, 826-834.
[Dey 2010] Dey, S.; Lane, J.M.; Lee, R.E.; Rubin, E.J.; Sacchettini, J.C. Structural characterization of the Mycobacterium tuberculosis biotin biosynthesis enzymes 7,8-diaminopelargonic acid synthase and dethiobiotin synthetase (2010), Biochemistry, 49, 6746-6760.
[Mann 2013] Mann, S.; Eveleigh, L.; Lequin, O.; Ploux, O. A microplate fluorescence assay for DAPA aminotransferase by detection of the vicinal diamine 7,8-diaminopelargonic acid (2013), Anal. Biochem., 432, 90-96.
[Shi 2012] Shi, C.; Aldrich, C.C. Design and synthesis of potential mechanism-based inhibitors of the aminotransferase BioA involved in biotin biosynthesis (2012), J. Org. Chem., 77, 6051-6058.
[Dai 2014] Dai, R.; Wilson, D.J.; Geders, T.W.; Aldrich, C.C.; Finzel, B.C. Inhibition of Mycobacterium tuberculosis transaminase BioA by aryl hydrazines and hydrazides (2014), ChemBioChem, 15, 575-586.
[Dai 2015] Dai, R.; Geders, T.W.; Liu, F.; Park, S.W.; Schnappinger, D.; Aldrich, C.C.; Finzel, B.C. Fragment-based exploration of binding site flexibility in Mycobacterium tuberculosis BioA (2015), J. Med. Chem., 58, 5208-5217.
[Billones 2017] Billones, J.B.; Carrillo, M.C.; Organo, V.G.; Sy, J.B.; Clavio, N.A.; Macalino, S.J.; Emnacen, I.A.; Lee, A.P.; Ko, P.K.; Concepcion, G.P. In silico discovery and in vitro activity of inhibitors against Mycobacterium tuberculosis 7,8-diaminopelargonic acid synthase (Mtb BioA) (2017), Drug Des. Devel. Ther., 11, 563-574 .